SENP2
Type: protein
Organism: Homo sapiens
Identifier: Q9HC62
Protein name: Sentrin-specific protease 2

Curated causal relations that act on it:
1. RPS6KA1 (Ribosomal protein S6 kinase alpha-1) down-regulates the activity of SENP2 by phosphorylation at Thr369 (TDDLLELtEDMEKEI).
  Evidence (PMID 25689261; Homo sapiens, HUVEC cell; done): Here, we determined that d-flow activated the serine/threonine kinase p90RSK, which subsequently phosphorylated threonine 368 (T368) of SENP2. T368 phosphorylation promoted nuclear export of SENP2, leading to downregulation of eNOS expression and upregulation of proinflammatory adhesion molecule expression and apoptosis.